Hypophosphite degradation pathway (EAWAG Biocatalysis/Biodegradation Database)

This pathway was completed by Sean Anderson and John Schrom, University of Minnesota.
Reduced phosphorous compounds are produced on a large scale, however metabolism of these compounds is relatively unexplored. Many microorganisms like Escherichia coli, Pseudomonas fluorescens, and Klebsiella aerogenes, are known to oxidize two important reduced phosphorous compounds: phosphite and hypophosphite. White and Metcalf (2002) have shown that, in Pseudomonas stutzeri WM88, hypophosphite oxidation takes place via a phosphite intermediate.

Reactions in order from the starting compound:
1. hypophosphite dioxygenase (EC 1.14.11.-): Hypophosphite + O2 + 2-oxoglutarate => Phosphite + succinate + CO2; reference: White AK, Metcalf WW. J Biol Chem (2002) 277(41): 38262-71.
2. phosphite dehydrogenase (EC 1.20.1.1): Phosphite + NAD+ + OH- => Phosphate + NADH; reference: Costas AM, White AK, Metcalf WW. J Biol Chem (2001) 276(20): 17429-36.

Text map:
                                        Hypophosphite
                                  Pseudomonas stutzeri WM88
                                              |
                                              |
                                              | hypophosphite dioxygenase
                                              |
                                              |
                                              v
                                          Phosphite
                                              |
                                              |
                                              | phosphite dehydrogenase
                                              |
                                              |
                                              v
                                          Phosphate